Reaction: ATP + 2-Oxoglutarate + HCO3- <=> ADP + Orthophosphate + Oxalosuccinate
KEGG reaction R08201

[Equation]
ATP + 2-Oxoglutarate + HCO3- <=> ADP + Orthophosphate + Oxalosuccinate

[Compounds]
* ATP (C00002, C10H16N5O13P3)
* ADP (C00008, C10H15N5O10P2)
* Orthophosphate (C00009, H3PO4)
* 2-Oxoglutarate (C00026, C5H6O5)
* HCO3- (C00288, HCO3)
* Oxalosuccinate (C05379, C6H6O7)

[Substrate-product pairs]
* ATP / ADP (RC00002)
* 2-Oxoglutarate / Oxalosuccinate (RC00626)

[Enzymes]
* 2-oxoglutarate carboxylase (EC 6.4.1.7)

[Cross-references]
* RHEA: 20428
